EC 3.5.4.6: AMP deaminase (BRENDA) (part 2 of 3)
Reaction: AMP + H2O = IMP + NH3

Protein in Rattus norvegicus: studied in [Spychala 1986, Hu 1993, Skladanowski 2005, Danylovych Iu  2004, Parkinson 2006, Borkowski 2008a, Borkowski 2008b, Kaminsky 2010]; form I and II [Spychala 1991]; free and myosin-bound form [Rundell 1993]; AMPD1,2 and 3 [Mahnke-Zizelman 1997]; Ampd1 (P10759) [Ronca 2018]
Substrates and products in Rattus norvegicus: AMP + H2O -> IMP + NH3 [Spychala 1986, Spychala 1991, Hu 1993, Rundell 1993, Borkowski 2008a, Borkowski 2008b, Kaminsky 2010]; AMP + H2O => IMP + NH3 [Mahnke-Zizelman 1997, Ronca 2018]
Metals and ions in Rattus norvegicus: Zn2+ (metalloenzyme. The metal binding protein histidine-proline-rich glycoprotein (HPRG) participates in the assembly and maintenance of skeletal muscle AMP deaminase (AMPD1) by acting as a zinc chaperone. Based on the preferential localization of HPRG at the sarcomeric I-band and on the presence of a Zn2+ binding motif in the N-terminal regions of fast TnT and of the AMPD1 catalytic subunit, it is hypothesized that the Zn binding properties of HPRG could promote the association of AMPD1 to the thin filament) [Ronca 2018]
Activators (+) in Rattus norvegicus: ATP (activates) [Spychala 1991]; GTP (activates) [Spychala 1991]; adenosine (activates) [Hu 1993]; ADP (activates) [Rundell 1993]; purine riboside (10 min perfusion of the pre-ischemic heart or incubation of cardiomyocytes with 0.2 mM purine riboside results in activation of AMPD) [Borkowski 2008b]
Inhibitors (-) in Rattus norvegicus: coformycin [Hu 1993]; phosphate [Rundell 1993]; 1,3,4,6,7,8-hexahydro-4,6,6,7,8,8-hexamethyl-cyclopenta-gamma-2-benzopyran (IC50: 0.0003 mM) [Skladanowski 2005]; 1-(5,6,7,8-tetrahydro)3,5,5,6,8,8-hexamethyl-2-naphthalenyl-ethanone (IC50: 0.0003 mM) [Skladanowski 2005]; 1-n-butyl-3-methylimidazolium chloride (IC50: 0.01 mM) [Skladanowski 2005]; 1-n-butyl-3-methylimidazolium p-tosylate (IC50: 0.01 mM) [Skladanowski 2005]; 1-n-butyl-3-methylimidazolium tetrafluoroborate (IC50: 0.005 mM) [Skladanowski 2005]; 1-n-butyl-3-methylimidazolium tetrafluorophosphate (IC50: 0.005 mM) [Skladanowski 2005]; 1-t-butyl-3,5-dimethyl-2,4,6-trinitrobenzene (IC50: 0.0003 mM) [Skladanowski 2005]; 4-acetyl-1-t-butyl-3,5-dimethyl-2,6-dinitrobenzene (IC50: 0.0005 mM) [Skladanowski 2005]; N-(2,3,4,6-tetra-O-acetyl-beta-D-glucopyranosyl)pyridinium bromide (IC50: 0.05 mM) [Skladanowski 2005]; N-(2,3,4,6-tetra-O-acetyl-beta-D-glucopyranosyl)trimethylammonium bromide (IC50: 0.5 mM) [Skladanowski 2005]; F- [Danylovych Iu  2004]; 3-[2-(3-carboxy-4-bromo-5,6,7,8-tetrahydronaphthyl)ethyl]-3,6,7,8-tetrahydroimidazo[4,5-d][1,3]diazepin-8-ol (specific inhibitor) [Borkowski 2008a]; purine riboside (prolonged exposure (60 min) to purine riboside results in AMPD inhibition) [Borkowski 2008b]
IC50 in Rattus norvegicus: 0.0003 mM for 1-t-butyl-3,5-dimethyl-2,4,6-trinitrobenzene (IC50: 0.0003 mM) [Skladanowski 2005]; 0.0003 mM for 1,3,4,6,7,8-hexahydro-4,6,6,7,8,8-hexamethyl-cyclopenta-gamma-2-benzopyran (IC50: 0.0003 mM) [Skladanowski 2005]; 0.0003 mM for 1-(5,6,7,8-tetrahydro)3,5,5,6,8,8-hexamethyl-2-naphthalenyl-ethanone (IC50: 0.0003 mM) [Skladanowski 2005]; 0.0005 mM for 4-acetyl-1-t-butyl-3,5-dimethyl-2,6-dinitrobenzene (IC50: 0.0005 mM) [Skladanowski 2005]; 0.005 mM for 1-n-butyl-3-methylimidazolium tetrafluorophosphate (IC50: 0.005 mM) [Skladanowski 2005]; 0.005 mM for 1-n-butyl-3-methylimidazolium tetrafluoroborate (IC50: 0.005 mM) [Skladanowski 2005]; 0.01 mM for 1-n-butyl-3-methylimidazolium chloride (IC50: 0.01 mM) [Skladanowski 2005]; 0.01 mM for 1-n-butyl-3-methylimidazolium p-tosylate (IC50: 0.01 mM) [Skladanowski 2005]; 0.05 mM for N-(2,3,4,6-tetra-O-acetyl-beta-D-glucopyranosyl)pyridinium bromide (IC50: 0.05 mM) [Skladanowski 2005]; 0.5 mM for N-(2,3,4,6-tetra-O-acetyl-beta-D-glucopyranosyl)trimethylammonium bromide (IC50: 0.5 mM) [Skladanowski 2005]; 0.5 mM for 3-[2-(3-carboxy-4-bromo-5,6,7,8-tetrahydronaphthyl)ethyl]-3,6,7,8-tetrahydroimidazo[4,5-d][1,3]diazepin-8-ol [Borkowski 2008a]
KM in Rattus norvegicus: 1.71 mM for AMP (free enzyme) [Rundell 1993]; 2.2 mM for AMP (myosin-bound enzyme) [Rundell 1993]
Function in Rattus norvegicus: physiological function (the enzyme appears to play a role in regulation of relative concentrations of intracellular purine nucleotide pools, the stabilization of adenylate energy charge, and the deamination of amino acids via the purine nucleotide cycle) [Ronca 2018]
Expression in Rattus norvegicus: up-regulated (AMP deaminase in the liver is elevated by 4.2fold in models of hepatotoxic injury as compared with controls. In acute hyperammonemia, activity of AMP deaminase increases by 59% in the neocortex. In the hippocampus of hyperammonemic rats, AMP deaminase activity is increased by 48%. Subacute hepatitis leads to 228% increase in AMP deaminase activity) [Kaminsky 2010]
Localisation in Rattus norvegicus: cytosol [Kaminsky 2010]
Source tissue in Rattus norvegicus: small intestine [Spychala 1986]; brain [Spychala 1991]; heart [Spychala 1991, Borkowski 2008b]; liver [Spychala 1991, Kaminsky 2010]; muscle (skeletal muscle) [Spychala 1991, Rundell 1993]; heart (cardiac myocytes) [Hu 1993]; skeletal muscle [Skladanowski 2005, Ronca 2018]; endometrium (AMP-deaminase plays a role in formation of NH3 by endometrium stroma cells and its release into extracellular space during acetylcholine stimulation) [Danylovych Iu  2004]; astrocyte (similar level of expression of AMPD2, but greater expression of AMPD3 than in neurons) [Parkinson 2006]; C6 glioma cell (lower level of expression of both AMPD2 and AMPD3 than neurons, and a lower expression of AMPD3 than astrocytes) [Parkinson 2006]; neuron (from forebrain. In neurons AMPD2 exhibits 8fold greater expression than AMPD3) [Parkinson 2006]; cardiomyocyte [Borkowski 2008a, Borkowski 2008b]; cerebellum [Kaminsky 2010]; hippocampus [Kaminsky 2010]; neocortex [Kaminsky 2010]; striatum [Kaminsky 2010]
Cloning in Rattus norvegicus: AMPD3 expressed in Sf9 cells [Mahnke-Zizelman 1997]
Application in Rattus norvegicus: analysis (assessment of synthetic nitro- and polycyclic musks, imidazolium ionic liquids and N-glucopyranosyl ammonium salts) [Skladanowski 2005]
Names used in Rattus norvegicus: AMP deaminase type 3 [Parkinson 2006]; AMPD2 [Parkinson 2006]; AMPD3 [Parkinson 2006]; AMP-deaminase [Borkowski 2008a]; AmpD [Borkowski 2008a, Borkowski 2008b, Kaminsky 2010]; AMP deaminase [Borkowski 2008b]; adenylate deaminase [Kaminsky 2010]; AMPD1 [Ronca 2018]; muscle AMP deaminase [Ronca 2018]

Protein in Aspergillus oryzae: studied in [Li 2016, Li 2017, Okado 2015]
Natural substrates and products in Aspergillus oryzae: AMP + H2O -> IMP + NH3 [Li 2016]; AMP + H2O => IMP + NH3 [Li 2017]
Metals and ions in Aspergillus oryzae: K+ (activity is enhanced by 15% following incubation with 1 mM K+. Maximal activation (about 2fold) at 30 mM K+) [Li 2016]
Inhibitors (-) in Aspergillus oryzae: Al3+ (1 mM, about 80% decrease in activity) [Li 2016]; Ba2+ (1 mM, about 20% decrease in activity) [Li 2016]; Co2+ (1 mM, about 15% decrease in activity) [Li 2016]; Cu2+ (1 mM, about 70% decrease in activity) [Li 2016]; Fe2+ (1 mM, about 50% decrease in activity) [Li 2016]; Fe3+ (1 mM, about 45% decrease in activity) [Li 2016]; Ni2+ (1 mM, about 20% decrease in activity) [Li 2016]; Zn2+ (1 mM, about 50% decrease in activity) [Li 2016]; Al3+ (5 mM, about 35% loss of activity) [Li 2017]; Cu2+ (5 mM, about 55% loss of activity) [Li 2017]; Fe3+ (5 mM, 72.7% loss of activity) [Li 2017]; Zn2+ (5 mM, about 59.2% loss of activity) [Li 2017]
KM in Aspergillus oryzae: 0.27 mM for AMP (pH 6.0, temperature not specified in the publication) [Li 2016]; 0.223 mM for AMP (pH 6.0, 40°C) [Li 2017]
Expression in Aspergillus oryzae: up-regulated (induction with 0.75 mM isopropyl beta-D-l-thiogalactopyranoside results in an enzyme activity of 1773.9 U/ml) [Li 2016]
Subunits in Aspergillus oryzae: x * 78600, SDS-PAGE [Li 2016]; x * 85390, SDS-PAGE [Li 2017]
Molecular weight in Aspergillus oryzae: 75000 Da (gel filtration) [Li 2016]; 85390 Da (SDS-PAGE) [Li 2017]
pH optimum in Aspergillus oryzae: 6 [Li 2016, Li 2017]
pH range in Aspergillus oryzae: 5-7 (pH 5.0: about 60% of maximal activity, pH 7.0: about 40% of maximal activity) [Li 2016]; 4-7 (pH 4.0: about 40% of maximal activity, pH 7.0: about 50% of maximal activity) [Li 2017]
Temperature optimum in Aspergillus oryzae: 35 °C [Li 2016]; 40 °C [Li 2017]
Temperature range in Aspergillus oryzae: 20-45 °C (20°C: about 40% of maximal activity, 45°C: about 70% of maximal activity) [Li 2016]; 20-55 °C (20°C: about 40% of maximal activity, 55°C: about 65% of maximal activity) [Li 2017]
pH stability in Aspergillus oryzae: 5 (after incubation at 4 °C for 1 h, less than 50 % of residual activity remains below pH 5.0) [Li 2016]; 7 (after incubation at 4 °C for 1 h, less than 50 % of residual activity remains above pH 7.0) [Li 2016]; 3 (4°C, 6 h, about 45% loss of activity) [Li 2017]; 4-8 (4°C, 6 h, less than 10% loss of activity) [Li 2017]; 10 (4°C, 6 h, about 90% loss of activity) [Li 2017]
Thermal stability in Aspergillus oryzae: 20-40 °C (very stable below 20 °C, activity decreases with increasing temperature, and less than 50% of residual activity is retained after incubation for 1 h at temperatures above 40°C) [Li 2016]; 25 °C (30 min, about 5% loss of activity) [Li 2017]; 30 °C (30 min, about 25% loss of activity) [Li 2017]; 40 °C (30 min, about 50% loss of activity) [Li 2017]; 45 °C (30 min, about 90% loss of activity) [Li 2017]
Cloning in Aspergillus oryzae: expressed in Escherichia coli Rosetta (DE3) [Li 2016]
Application in Aspergillus oryzae: synthesis (the recombinant enzyme is rapidly inactivated below pH 6.0 and at temperatures above 35 °C but under optimal conditions catalysed the highly efficient transformation of AMP to IMP with minimal by-products, suggesting that it could be used for IMP production following protein engineering) [Li 2016]; food industry (production of 5'-IMP as food additives and pharmaceutical intermediate, important enzyme for the food industry) [Li 2017]; food industry (noting the use of the enzyme from Aspergillus oryzae in food intended for human consumption and potential presence at trace levels in finished goods, a series of safety studies including an in vitro Ames test and chromosome aberration assay with Chinese hamster lung fibroblasts are conducted along with a 90-day oral toxicity study in rats. AMP deaminase shows no evidence of genotoxicity in the in vitro tests. Following gavage administration of Sprague-Dawley rats at dosages of 19.8, 198.4, or 1984 mg total organic solids (TOS)/kg body weight (bw)/day for 90 days, no adverse effects on body weight gain, food consumption, hematology, clinical chemistry, urinalysis, ophthalmological and histopathological examinations are observed. The no-observed-adverse-effect level is considered to be 1984 mg TOS/kg bw/day, the highest dose tested. Results of the genotoxicity studies and subchronic rat study support the safe use of AMP deaminase produced from Aspergillus oryzae in food production) [Okado 2015]
Names used in Aspergillus oryzae: AmpD [Li 2016]; 5'-adenylic acid deaminase [Li 2017]; adenosine-5'-monophosphate deaminase [Okado 2015]

Protein in Arabidopsis thaliana: AMPD (O80452) [Han 2006, Xu 2005]; ecotype Columbia [Sabina 2007]; studied in [Lindell 2010]
Natural substrates and products in Arabidopsis thaliana: AMP + H2O -> IMP + NH3 (the enzyme converts AMP to IMP to maintain the energy potential) [Xu 2005]
Substrates and products in Arabidopsis thaliana: AMP + H2O -> IMP + NH3 [Sabina 2007, Lindell 2010]
Inhibitors (-) in Arabidopsis thaliana: coformycin 5'-phosphate [Han 2006]; adenine (0.25 mM) [Sabina 2007]; deaminoformycin (0.0003 mM, strong inhibitor) [Sabina 2007]; deaminoformycin 5'-monophosphate (potent inhibitor) [Sabina 2007]; 1-bromo-4-[2-(8-hydroxy-7,8-dihydroimidazo[4,5-d][1,3]diazepin-3(6H)-yl)ethyl]-5,6,7,8-tetrahydronaphthalene-2-carboxylic acid [Lindell 2010]; 3-[2-(3-carboxy-5,6,7,8-tetrahydronaphthyl)-ethyl]imidazo[2,1-f][1,2,4]triazine [Lindell 2010]; 3-[2-(8-hydroxy-7,8-dihydroimidazo[4,5-d][1,3]diazepin-3(6H)-yl)ethyl]benzoic acid [Lindell 2010]; 3-[2-(imidazo[2,1-f][1,2,4]triazin-7-yl)ethyl]benzoic acid [Lindell 2010]; 4-[2-(8-hydroxy-7,8-dihydroimidazo[4,5-d][1,3]diazepin-3(6H)-yl)ethyl]-5,6,7,8-tetrahydronaphthalene-2-carboxylic acid [Lindell 2010]; coformycin 5'-phosphate (extremely potent AMPD inhibitor) [Lindell 2010]
Ki in Arabidopsis thaliana: 0.000601 mM for deaminoformycin 5'-monophosphate (in 25 mM imidazole, pH 6.5, 150 mM potassium chloride, 2.4 mM AMP, and 0.2 mg/ml bovine serum albumin) [Sabina 2007]
IC50 in Arabidopsis thaliana: 0.2 mM for 3-[2-(3-carboxy-5,6,7,8-tetrahydronaphthyl)-ethyl]imidazo[2,1-f][1,2,4]triazine (pH and temperature not specified in the publication) [Lindell 2010]; 1.4 mM for 3-[2-(imidazo[2,1-f][1,2,4]triazin-7-yl)ethyl]benzoic acid (pH and temperature not specified in the publication) [Lindell 2010]
Localisation in Arabidopsis thaliana: membrane (reversible association between the catalytic domain of the enzyme and the intracellular membrane) [Han 2006]
Source tissue in Arabidopsis thaliana: embryo (significantly increased FAC1 expression in the zygote, early embryo and endosperm. During somatic embryogenesis, a high level of FAC1 expression is observed in developing embryos including putative embryogenic cells. FAC1 represents one of the earliest expressed genes known in plants. It may act through AMP depletion to provide sufficient energy for the zygote to proceed through development) [Xu 2005]; endosperm (significantly increased FAC1 expression in the zygote, early embryo and endosperm) [Xu 2005]; zygote (significantly increased FAC1 expression in the zygote, early embryo and endosperm) [Xu 2005]; seedling [Sabina 2007]
Subunits in Arabidopsis thaliana: dimer [Han 2006]
Crystal structure in Arabidopsis thaliana: 3.3 A globular catalytic domain X-ray crystal structure with a bound herbicide-based transition state inhibitor (coformycin 5'-phosphate) [Han 2006]
Cloning in Arabidopsis thaliana: expression in Sf9 cells [Han 2006]
Names used in Arabidopsis thaliana: AmpD [Han 2006, Xu 2005, Sabina 2007, Lindell 2010]; embryonic factor 1 (gene that encodes AMP deaminase) [Han 2006]; FAC1 [Han 2006, Sabina 2007]; FAC1 (gene that encodes AMP deaminase) [Han 2006]; embryonic factor 1 (encodes an AMP deaminase) [Xu 2005]; EMBRYONIC FACTOR1 [Sabina 2007]

Protein in Cyprinus carpio: studied in [Palecz 2006, Lushchak 2008a]
Substrates and products in Cyprinus carpio: AMP + H2O -> IMP + NH3 [Lushchak 2008a]
Metals and ions in Cyprinus carpio: K+ (activates at low concentrations of 100-150 mM, in the presence of 100 mM K+ enzyme activity is increased by 1.7fold) [Lushchak 2008a]; Na+ (activates at low concentrations of 100-150 mM, in the presence of 100 mM Na+ enzyme activity is increased by 2.4fold) [Lushchak 2008a]
Activators (+) in Cyprinus carpio: ADP (6.1fold activation at 2 mM) [Lushchak 2008a]; ATP (3.7fold activation at 2 mM) [Lushchak 2008a]
Inhibitors (-) in Cyprinus carpio: Cu2+ (0.005 mM, about 50% inhibition) [Palecz 2006]; Tannic acid (above 0.004 mM, complete inactivation at 0.05 mM) [Palecz 2006]; Ca2+ (at 10 mM Ca2+ inhibition of AMPD is 28%) [Lushchak 2008a]; fluoride (8 mM fluoride reduce AMPD activity by 54%) [Lushchak 2008a]; H2O2 (treatment with 0.1 mM H2O2 reduces activity by half after about 50 min, 50% of activity is lost in about 25 min when AMPD is incubated with both iron and H2O2) [Lushchak 2008a]; K+ (inhibitory at concentrations above 300 mM, at 500 mM 62% of initial activities is left) [Lushchak 2008a]; Mg2+ (at 10 mM Mg2+ inhibition of AMPD is 13%) [Lushchak 2008a]; incubation with 0.005 mM FeSO4 does not affect AMPD activity [Lushchak 2008a]; Na+ (inhibitory at concentrations above 250 mM, at 500 mM 46% of initial activities is left) [Lushchak 2008a]; phosphate (10 mM phosphate lower activity by 39%) [Lushchak 2008a]
Source tissue in Cyprinus carpio: muscle (white muscle) [Palecz 2006]; gill [Lushchak 2008a]; kidney [Lushchak 2008a]; skeletal muscle (higher activity in white muscle compared to red muscle) [Lushchak 2008a]
Molecular weight in Cyprinus carpio: 55000 Da (subunit, SDS-PAGE) [Lushchak 2008a]
pH optimum in Cyprinus carpio: 6.3 [Lushchak 2008a]
pH stability in Cyprinus carpio: 5.5-7.5 (slowly reduces its activity on the both sides of the optimum pH 6.3, at pH values of 5.5, 7.0 and 7.5, AMPD shows 13, 31 and 65% lower activity, respectively) [Lushchak 2008a]
Thermal stability in Cyprinus carpio: 50 °C (heating at 50°C quickly destroys AMPD activity when the enzyme is incubated in distilled water, AMPD remains fully active over 30 min in the presence 1 M KCl at 50°C) [Lushchak 2008a]
Stability in Cyprinus carpio: heating in the presence of low KCl (150 mM) results in a rapid loss in activity with only 25% of initial activity being left after 30 min, about half of the initial activity remains after heating for 30 min in 25 mM histidine solution, solution, incubation in imidazole or phosphate solutions results in greater stability over 30 min of heating with AMPD activity decreasing by about 20% [Lushchak 2008a]
Storage in Cyprinus carpio: 2-4°C, 1 M KCl, at least 1 month, no loss of activity [Lushchak 2008a]
Purification in Cyprinus carpio: phosphocellulose column chromatography [Lushchak 2008a]
Names used in Cyprinus carpio: AMP-aminohydrolase [Lushchak 2008a]; AMP-deaminase [Lushchak 2008a]; AmpD [Lushchak 2008a]

Protein in Gallus gallus: studied in [Kawamura 1972, Kruckeberg 1978, Kaletha 1984, Swieca 2004]; 3 genetic types: 1. fast-growing standard, a slow-growing French "Label Rouge" type, and a heavy line type [El Rammouz 2004]; AMPD1 (P81073) [Ronca 2018]
Substrates and products in Gallus gallus: AMP + H2O -> IMP + NH3 [Kawamura 1972, Kruckeberg 1978, Kaletha 1984]; AMP + H2O => IMP + NH3 [Ronca 2018]
Metals and ions in Gallus gallus: Zn2+ (metalloenzyme. The metal binding protein histidine-proline-rich glycoprotein (HPRG) participates in the assembly and maintenance of skeletal muscle AMP deaminase (AMPD1) by acting as a zinc chaperone. Based on the preferential localization of HPRG at the sarcomeric I-band and on the presence of a Zn2+ binding motif in the N-terminal regions of fast TnT and of the AMPD1 catalytic subunit, it is hypothesized that the Zn binding properties of HPRG could promote the association of AMPD1 to the thin filament) [Ronca 2018]
Activators (+) in Gallus gallus: ADP (1 mM, activates) [Swieca 2004]; ATP (1 mM, activates) [Swieca 2004]; phosphate (0.5 mM, slight activation) [Swieca 2004]
Inhibitors (-) in Gallus gallus: phosphate (above 0.5 mM) [Swieca 2004]
Specific activity in Gallus gallus: 976 µmol/min/mg [Kruckeberg 1978]
Function in Gallus gallus: physiological function (the enzyme appears to play a role in regulation of relative concentrations of intracellular purine nucleotide pools, the stabilization of adenylate energy charge, and the deamination of amino acids via the purine nucleotide cycle) [Ronca 2018]
Source tissue in Gallus gallus: erythrocyte [Kawamura 1972]; muscle (skeletal muscle) [Kaletha 1984]; stomach smooth muscle [Swieca 2004]; breast muscle (activity of adenosine monophosphate deaminase is significantly higher in chicken of the fast-growing type than in the slow-growing French "Label Rouge" type, and in heavy line typ) [El Rammouz 2004]; skeletal muscle [Ronca 2018]
Subunits in Gallus gallus: tetramer (4 * 69000, SDS-PAGE) [Kruckeberg 1978]; x * 37000, SDS-PAGE [Swieca 2004]
Molecular weight in Gallus gallus: 69000 Da (4 * 69000, SDS-PAGE) [Kruckeberg 1978]; 276000 Da (sucrose density gradient centrifugation) [Kruckeberg 1978]; 37000 Da (x * 37000, SDS-PAGE) [Swieca 2004]
pH optimum in Gallus gallus: 7.1 [Kawamura 1972]; 6.5 [Swieca 2004]
Thermal stability in Gallus gallus: 4 °C (at high concentrations, 10 days) [Kawamura 1972]
Storage in Gallus gallus: 0-4°C or -20°C for up to 10 days, 30 mg/ml protein [Kawamura 1972]
Names used in Gallus gallus: AMPD1 [Ronca 2018]; muscle AMP deaminase [Ronca 2018]

Protein in Lithobates sylvaticus: also known as Lithobates sylvaticus [Dieni 2008]
Substrates and products in Lithobates sylvaticus: AMP + H2O -> IMP + NH3 [Dieni 2008]
Activators (+) in Lithobates sylvaticus: ADP (muscle AMPD is activated by Mg ADP-) [Dieni 2008]; ATP (muscle AMPD is activated by Mg ATP2-) [Dieni 2008]; the percentage of bound AMPD activity increases from 20 to 35% with the transition to the frozen state [Dieni 2008]
Inhibitors (-) in Lithobates sylvaticus: GTP (very strong inhibitor) [Dieni 2008]; IMP (uniquely inhibits only the bound (phosphorylated) enzyme from muscle of frozen frogs) [Dieni 2008]; K+ (very weak inhibitor of free AMPD, but shows stronger effect on bound AMPD) [Dieni 2008]; Na+ (very weak inhibitor of free AMPD, but shows stronger effect on bound AMPD) [Dieni 2008]; NH3 [Dieni 2008]
IC50 in Lithobates sylvaticus: 0.08 mM for GTP (free AMPD from frozen skeletal muscle, in 50 mM MOPS buffer (pH 7.2), at 25°C) [Dieni 2008]; 0.1 mM for GTP (myosin-bound AMPD from frozen skeletal muscle, in 50 mM MOPS buffer (pH 7.2), at 25°C) [Dieni 2008]; 0.23 mM for IMP (myosin-bound AMPD from frozen skeletal muscle, in 50 mM MOPS buffer (pH 7.2), at 25°C) [Dieni 2008]; 133 mM for Na+ (myosin-bound AMPD from frozen skeletal muscle, in 50 mM MOPS buffer (pH 7.2), at 25°C) [Dieni 2008]; 162 mM for K+ (myosin-bound AMPD from frozen skeletal muscle, in 50 mM MOPS buffer (pH 7.2), at 25°C) [Dieni 2008]; 254 mM for NH3 (free AMPD from frozen skeletal muscle, in 50 mM MOPS buffer (pH 7.2), at 25°C) [Dieni 2008]; 702 mM for K+ (free AMPD from frozen skeletal muscle, in 50 mM MOPS buffer (pH 7.2), at 25°C) [Dieni 2008]; 824 mM for Na+ (free AMPD from frozen skeletal muscle, in 50 mM MOPS buffer (pH 7.2), at 25°C) [Dieni 2008]
Source tissue in Lithobates sylvaticus: skeletal muscle [Dieni 2008]
Post-translational modification in Lithobates sylvaticus: phosphoprotein (the reversible phosphorylation adjusts enzyme function for an optimal role in controlling cellular adenylate levels in ischemic frozen muscle) [Dieni 2008]
Purification in Lithobates sylvaticus: Sephadex G50 gel filtration [Dieni 2008]
Names used in Lithobates sylvaticus: 5'-adenosine monophosphate deaminase [Dieni 2008]; AMP deaminase [Dieni 2008]; AmpD [Dieni 2008]

Protein in Carassius auratus: goldfish [Lushchak 2008b]
Substrates and products in Carassius auratus: AMP + H2O -> IMP + NH3 [Lushchak 2008b]
Metals and ions in Carassius auratus: K+ (activates AMPD at low concentrations, with maximal activation (1.9fold) at about 80 mM) [Lushchak 2008b]; Na+ (activates AMPD at low concentrations, with maximal activation (1.3fold) at about 80 mM) [Lushchak 2008b]
Activators (+) in Carassius auratus: ADP (strong activator, 1 mM ADP activates the enzyme by 3.2fold) [Lushchak 2008b]; ATP (strong activator, 1 mM ATP activates the enzyme by 1.7fold) [Lushchak 2008b]
Inhibitors (-) in Carassius auratus: Ca2+ (25% inhibition at 10 mM) [Lushchak 2008b]; fluoride (inhibits AMPD by about 66% at 8 mM) [Lushchak 2008b]; K+ (inhibitory at concentrations higher than 80 mM) [Lushchak 2008b]; Mg2+ (15% inhibition at 10 mM) [Lushchak 2008b]; Na+ (inhibitory at concentrations higher than 80 mM) [Lushchak 2008b]; phosphate (inhibits AMPD by about 66% at 8 mM) [Lushchak 2008b]
Source tissue in Carassius auratus: brain [Lushchak 2008b]; skeletal muscle (white skeletal muscle) [Lushchak 2008b]
Molecular weight in Carassius auratus: 55000 Da (the SDS-PAGE shows that the enzyme is not electrophoretically homogenous, with two bands present at a molecular mass between about 55000 and 60000 Da) [Lushchak 2008b]; 60000 Da (the SDS-PAGE shows that the enzyme is not electrophoretically homogenous, with two bands present at a molecular mass between about 55000 and 60000 Da) [Lushchak 2008b]; 160000 Da (myosin-bound enzyme, SDS-PAGE) [Lushchak 2008b]
pH optimum in Carassius auratus: 6.5 [Lushchak 2008b]
pH range in Carassius auratus: 5.5-7.5 (at pH values of 5.5, 7.0 and 7.5, AMPD shows 56, 80 and 54% of its optimal activity, respectively) [Lushchak 2008b]
Storage in Carassius auratus: 2-4°C, following the purification process when stored in 1 M KCl, 1 month, the enzyme is highly stable showing virtually no change in activity [Lushchak 2008b]
Purification in Carassius auratus: phosphocellulose column chromatography [Lushchak 2008b]
Names used in Carassius auratus: AMP-aminohydrolase [Lushchak 2008b]; AMP-deaminase [Lushchak 2008b]; AmpD [Lushchak 2008b]

Protein in Candida albicans: studied in [Thompson 1998]
Substrates and products in Candida albicans: AMP + H2O -> IMP + NH3 [Thompson 1998]
Metals and ions in Candida albicans: Ca2+ (activates) [Thompson 1998]; Mg2+ (activates) [Thompson 1998]; Zn2+ (activates) [Thompson 1998]
Activators (+) in Candida albicans: adenine (activates) [Thompson 1998]; adenosine (activates) [Thompson 1998]; ADP (activates) [Thompson 1998]; ATP (activates) [Thompson 1998]; citrate (activates) [Thompson 1998]; D-glucose (activates) [Thompson 1998]; deoxyribose (activates) [Thompson 1998]; glycerol (activates) [Thompson 1998]; hypoxanthine (activates) [Thompson 1998]
Inhibitors (-) in Candida albicans: leupeptin [Thompson 1998]; phenylmethane-sulfonylfluoride [Thompson 1998]; TLCK [Thompson 1998]
pH optimum in Candida albicans: 6-7 [Thompson 1998]
Temperature optimum in Candida albicans: 28 °C [Thompson 1998]

Protein in Helix pomatia: studied in [Tzertzinis 2023]
Substrates and products in Helix pomatia: adenosine + H2O -> inosine + NH3 (4% of the rate with AMP) [Tzertzinis 2023]; ADP + H2O -> IDP + NH3 (83% of the rate with AMP) [Tzertzinis 2023]; AMP + H2O -> IMP + NH3 [Tzertzinis 2023]; ATP + H2O -> ITP + NH3 (25% of the rate with AMP) [Tzertzinis 2023]
KM in Helix pomatia: 0.025 mM for AMP (pH 7.5, 25°C) [Tzertzinis 2023]
kcat in Helix pomatia: 170 s-1 for AMP (pH 7.5, 25°C) [Tzertzinis 2023]
Specific activity in Helix pomatia: 125 µmol/min/mg (substrate AMP, purified native protein, pH 7.5, 25°C) [Tzertzinis 2023]; 550 µmol/min/mg (substrate AMP, recombinant protein, pH 7.5, 25°C) [Tzertzinis 2023]
Source tissue in Helix pomatia: foot muscle [Tzertzinis 2023]
Subunits in Helix pomatia: monomer (1 * 60000, SDS-PAGE, 1 * 58676, calculated from sequence for recombinant protein) [Tzertzinis 2023]
Molecular weight in Helix pomatia: 60000 Da (PAGE, plus degradation products of 32000 and 27000 Da) [Tzertzinis 2023]
Thermal stability in Helix pomatia: 42 °C (30 min, no loss of activity) [Tzertzinis 2023]; 54 °C (melting temperature) [Tzertzinis 2023]; 65 °C (30 min, more than 95% loss of activity) [Tzertzinis 2023]
Cloning in Helix pomatia: expression in Pichia pastoris [Tzertzinis 2023]
Purification in Helix pomatia: opurified from foot muscle by Q sepharose column, HiTrapTM Heparin columns and HiTrapTM SP column [Tzertzinis 2023]
Names used in Helix pomatia: AmpD [Tzertzinis 2023]; contig 71391 [Tzertzinis 2023]

References:
[Kawamura 1972] Kawamura, Y. Purification and regulatory properties of AMP deaminase from chicken erythrocytes (1972), J. Biochem., 72, 21-28.
[Kruckeberg 1978] Kruckeberg, W.C.; Lemley, S.; Chilson, O.P. Purification, subunit structure, and amino acid composition of avian erythrocyte adenosine monophosphate deaminase (1978), Biochemistry, 17, 4376-4383.
[Kaletha 1984] Kaletha, K. Regulatory properties of 14-day embryo and adult hen skeletal muscle AMP-deaminase. The influence of pH on the enzyme activity (1984), Biochim. Biophys. Acta, 784, 90-92.
[Spychala 1986] Spychala, I.; Marszalek, J.; Kucharczyk, E. AMP deaminases of rat small intestine (1986), Biochim. Biophys. Acta, 880, 123-130.
[Thompson 1998] Thompson, A.; Hall, C.; Gunasekaran, M. Properties of adenosine monophosphate deaminase of Candida albicans (1998), Microbios, 96, 133-139.
[Spychala 1991] Spychala, J.; Marzalek, J. Regulatory properties of AMP deaminases from rat tissues (1991), Int. J. Biochem., 23, 1155-1159.
[Hu 1993] Hu, B.; Altschuld, R.A.; Hohl, C.M. Adenosine stimulation of AMP deaminase activity in adult rat cardiac myocytes (1993), Am. J. Physiol., 264, C48-53.
[Rundell 1993] Rundell, K.W.; Tullson, P.C.; Terjung, R.L. Altered kinetics of AMP deaminase by myosin binding (1993), Am. J. Physiol., 263, C294-299.
[Mahnke-Zizelman 1997] Mahnke-Zizelman, D.K.; D'Cunha, J.; Wojnar, J.M.; Brogley, M.A.; Sabina, R.L. Regulation of rat AMP deaminase 3 (isoform C) by development and skeletal muscle fibre type (1997), Biochem. J., 326, 521-529.
[Swieca 2004] Swieca, A.; Rybakowska, I.; Koryziak, A.; Klimek, J.; Kaletha, K. AMP-deaminase from hen stomach smooth muscle - physico-chemical properties of the enzyme (2004), Acta Biochim. Pol., 51, 213-218.
[Palecz 2006] Palecz, D.; Jaszczuk, E.; Gabryelak, T. In vitro study of AMP-deaminase from fish (Cyprinus carpio) treated with hydrolyzable tannins (2006), Acta Biol. Hung., 57, 49-56.
[Skladanowski 2005] Skladanowski, A.C.; Stepnowski, P.; Kleszczynski, K.; Dmochowska, B. AMP deaminase in vitro inhibition by xenobiotics a potential molecular method for risk assessment of synthetic nitro- and polycyclic musks, imidazolium ionic liquids and N-glucopyranosyl ammonium salts (2005), Environ. Toxicol. Pharmacol., 19, 291-296.
[Danylovych Iu  2004] Danylovych Iu , D.I. Possible role of ammonium as a paracrine regulator in the uterine tissue (2004), Fiziol. Zh., 50, 48-55.
[Han 2006] Han, B.W.; Bingman, C.A.; Mahnke, D.K.; Bannen, R.M.; Bednarek, S.Y.; Sabina, R.L.; Phillips, G.N. Membrane association, mechanism of action, and structure of Arabidopsis embryonic factor 1 (FAC1) (2006), J. Biol. Chem., 281, 14939-14947.
[Parkinson 2006] Parkinson, F.E.; Ferguson, J.; Zamzow, C.R.; Xiong, W. Gene expression for enzymes and transporters involved in regulating adenosine and inosine levels in rat forebrain neurons, astrocytes and C6 glioma cells (2006), J. Neurosci. Res., 84, 801-808.
[Xu 2005] Xu, J.; Zhang, H.Y.; Xie, C.H.; Xue, H.W.; Dijkhuis, P.; Liu, C.M. EMBRYONIC FACTOR 1 encodes an AMP deaminase and is essential for the zygote to embryo transition in Arabidopsis (2005), Plant J., 42, 743-756.
[El Rammouz 2004] El Rammouz, R.; Berri, C.; Le Bihan-Duval, E.; Babile, R.; Fernandez, X. Breed differences in the biochemical determinism of ultimate pH in breast muscles of broiler chickens--a key role of AMP deaminase? (2004), Poult. Sci., 83, 1445-1451.
[Lushchak 2008a] Lushchak, V.I.; Husak, V.V.; Storey, K.B. Regulation of AMP-deaminase activity from white muscle of common carp Cyprinus carpio (2008), Comp. Biochem. Physiol. B, 149B, 362-369.
[Sabina 2007] Sabina, R.L.; Paul, A.L.; Ferl, R.J.; Laber, B.; Lindell, S.D. Adenine nucleotide pool perturbation is a metabolic trigger for AMP deaminase inhibitor-based herbicide toxicity (2007), Plant Physiol., 143, 1752-1760.
[Dieni 2008] Dieni, C.A.; Storey, K.B. Regulation of 5'-adenosine monophosphate deaminase in the freeze tolerant wood frog, Rana sylvatica (2008), BMC Biochem., 9, 12.
[Lushchak 2008b] Lushchak, V.I.; Husak, V.V.; Storey, J.M.; Storey, K.B. AMP-deaminase from goldfish white muscle: regulatory properties and redistribution under exposure to high environmental oxygen level (2008), Fish Physiol. Biochem., 35, 443-452.
[Borkowski 2008a] Borkowski, T.; Orlewska, C.; Slominska, E.M.; Yuen, A.; Lipinski, M.; Rybakowska, I.; Foks, H.; Kaletha, K.K.; Yacoub, M.H.; Smolenski, R.T. Pharmacological inhibition of AMP-deaminase in rat cardiac myocytes (2008), Nucleosides Nucleotides Nucleic Acids, 27, 867-871.
[Borkowski 2008b] Borkowski, T.; Lipinski, M.; Kaminski, R.; Krzyminska-Stasiuk, E.; Langowska, M.; Raczak, G.; Slominska, E.M.; Smolenski, R.T. Modulation of AMP deaminase in rat hearts subjected to ischemia and reperfusion by purine riboside (2008), Nucleosides Nucleotides Nucleic Acids, 27, 876-880.
[Lindell 2010] Lindell, S.; Maechling, S.; Sabina, R. Synthesis and biochemical testing of 3-(carboxyphenylethyl)imidazo[2,1-f] [1,2,4]triazines as inhibitors of AMP deaminase (2010), ACS Med. Chem. Lett., 1, 286-289.
[Kaminsky 2010] Kaminsky, Y.; Kosenko, E. AMP deaminase and adenosine deaminase activities in liver and brain regions in acute ammonia intoxication and subacute toxic hepatitis (2010), Brain Res., 1311, 175-181.
[Li 2016] Li, S.; Qian, Y.; Liang, Y.; Chen, X.; Zhao, M.; Guo, Y.; Pang, Z. Overproduction, purification and characterization of adenylate deaminase from Aspergillus oryzae (2016), Appl. Biochem. Biotechnol., 180, 1635-1643 .
[Ronca 2018] Ronca, F.; Raggi, A. Role of the HPRG component of striated muscle AMP deaminase in the stability and cellular behaviour of the enzyme (2018), Biomolecules, 8, E79 .
[Li 2017] Li, S.; Chen, L.; Hu, Y.; Fang, G.; Zhao, M.; Guo, Y.; Pang, Z. Enzymatic production of 5-inosinic acid by AMP deaminase from a newly isolated Aspergillus oryzae (2017), Food Chem., 216, 275-281 .
[Okado 2015] Okado, N.; Sugi, M.; Ueda, M.; Mizuhashi, F.; Lynch, B.S.; Vo, T.D.; Roberts, A.S. Safety evaluation of AMP deaminase from Aspergillus oryzae (2015), Food Chem. Toxicol., 86, 342-350 .
[Tzertzinis 2023] Tzertzinis, G.; Ganatra, M.B.; Ruse, C.; Taron, C.H.; Causey, B.; Wang, L.; Schildkraut, I. The AMP deaminase of the mollusk Helix pomatia is an unexpected member of the adenosine deaminase-related growth factor (ADGF) family (2023), PLoS One, 18, e0286435.